EC 2.6.1.83: LL-diaminopimelate aminotransferase (BRENDA) (part 1 of 2)
Reaction: LL-2,6-Diaminoheptanedioate + 2-oxoglutarate = (S)-2,3,4,5-tetrahydropyridine-2,6-dicarboxylate + L-glutamate + H2O
Class: Transferases > Transferring nitrogenous groups > Transaminases
Synonyms: Ald1, aq_273, AtDAP-AT, Ava_1277, Ava_2354, BF2666, CT390, Cthe_0816, DapI, DapL, Dhaf_1761, diaminopimelate aminotransferase, glr4108, GSU0162, L,L-diaminopimelate aminotransferase, LIC12841, LL-DAP aminotransferase, LL-DAP-AT, LL-diaminopimelate aminotransferase, MA1712, Moth_0889, Msp_0924, MTH52, pc0685, Sfum_0054, sll0480
BRENDA pathways: lysine metabolism
KEGG pathways: Biosynthesis of secondary metabolites; Lysine biosynthesis
MetaCyc pathways: L-lysine biosynthesis VI

Hudson, A.O.; Singh, B.K.; Leustek, T.; Gilvarg, C. An LL-diaminopimelate aminotransferase defines a novel variant of the lysine biosynthesis pathway in plants (2006), Plant Physiol., 140, 292-301.
Organisms: Arabidopsis thaliana
Protein: DAP (Q93ZN9)
Substrates and products: L-2-amino-6-oxopimelate + L-glutamate + H2O <=> LL-2,6-diaminopimelate + 2-oxoglutarate; LL-2,6-diaminopimelate + 2-oxoglutarate <=> L-2-amino-6-oxopimelate + L-glutamate + H2O; no substrate: m-diaminopimelate, lysine, ornithine, no amino acceptor: oxaloacetate, pyruvate
Cofactors: pyridoxal 5'-phosphate (linked to Lys 305)
Inhibitors (-): not inhibitory: m-diaminopimelate, lysine, ornithine
KM: 0.038 mM for L-2-amino-6-oxopimelate (pH 7.5, 30°C); 0.067 mM for LL-2,6-Diaminopimelate (pH 7.5, 30°C); 1.9 mM for L-glutamate (pH 7.5, 30°C); 8.7 mM for 2-oxoglutarate (pH 7.5, 30°C)
Post-translational modification: sequence contains a 36 amino acid transit peptide for plastidial localization
Subunits: x * 51000, SDS-PAGE
Molecular weight: 51000 Da (x * 51000, SDS-PAGE)
pH optimum: 7.6 (with HEPES/KOH buffer); 7.9 (with Tris/HCl buffer)
Temperature optimum: 36 °C
Names used: LL-DAP aminotransferase; LL-DAP-AT

Watanabe, N.; Cherney, M.M.; van Belkum, M.J.; Marcus, S.L.; Flegel, M.D.; Clay, M.D.; Deyholos, M.K.; Vederas, J.C.; James, M.N. Crystal structure of LL-diaminopimelate aminotransferase from Arabidopsis thaliana: a recently discovered enzyme in the biosynthesis of L-lysine by plants and chlamydia (2007), J. Mol. Biol., 371, 685-702.
Organisms: Arabidopsis thaliana
Protein: DAP (Q93ZN9)
Natural substrates and products: enzyme in the biosynthesis of L-lysine
Substrates and products: (S)-2,3,4,5-tetrahydropyridine-2,6-dicarboxylate + L-glutamate + H2O -> LL-2,6-diaminoheptanedioate + 2-oxoglutarate
Cofactors: pyridoxal 5'-phosphate (dependent on. Each subunit of the dimer has pyridoxal-5'-phosphate in the active site)
Subunits: dimer
Crystal structure: hanging drop vapour diffusion method at room temperature, 1.95 A resolution. The structure of AtDAP-AT is determined using the multiple-wavelength anomalous dispersion method with a seleno-methionine derivative
Cloning: cDNA sequence of LL-DAP-AT from Arabidopsis thaliana is optimized for expression in bacteria and cloned in Escherichia coli without its leader sequence but with a C-terminal hexahistidine affinity tag to aid protein purification; cloned in Escherichia coli without its leader sequence but with a C-terminal hexahistidine affinity tag to aid protein purification
Names used: AtDAP-AT; LL-DAP-AT

Hudson, A.O.; Gilvarg, C.; Leustek, T. Biochemical and phylogenetic characterization of a novel diaminopimelate biosynthesis pathway in prokaryotes identifies a diverged form of LL-diaminopimelate aminotransferase (2008), J. Bacteriol., 190, 3256-3263.
Organisms: Aquifex aeolicus, Bacteroides fragilis, Candidatus Protochlamydia amoebophila, Chlamydia trachomatis, Desulfitobacterium hafniense, Geobacter sulfurreducens, Gloeobacter violaceus, Leptospira interrogans, Methanosarcina acetivorans, Methanosphaera stadtmanae, Methanothermobacter thermautotrophicus, Moorella thermoacetica, Synechocystis sp., Syntrophobacter fumaroxidans, Trichormus variabilis, Acetivibrio thermocellus
Protein: dapL (O66630) [Aquifex aeolicus]; dapL (Q5LC03) [Bacteroides fragilis]; dapL (Q6MDE0) [Candidatus Protochlamydia amoebophila]; dapL (O84395) [Chlamydia trachomatis]; dapL (Q18T09) [Desulfitobacterium hafniense]; dapL (Q74GT3) [Geobacter sulfurreducens]; dapL (Q7NDX4) [Gloeobacter violaceus]; dapL (Q72NJ3) [Leptospira interrogans]; MA_1712 (Q8TQ40) [Methanosarcina acetivorans]; dapL (Q2NFU1) [Methanosphaera stadtmanae]; dapL (O26158) [Methanothermobacter thermautotrophicus]; dapL (Q2RK33) [Moorella thermoacetica]; dapL (Q55828) [Synechocystis sp.]; dapL (A0LEA5) [Syntrophobacter fumaroxidans]; dapL1 (Q3MAL4), dapL2 (Q3MDN5) [Trichormus variabilis]
Substrates and products: LL-2,6-diaminopimelate + 2-oxoglutarate -> L-2-amino-6-oxopimelate + L-glutamate + H2O [Methanosphaera stadtmanae, Candidatus Protochlamydia amoebophila, Chlamydia trachomatis, Aquifex aeolicus, Methanosarcina acetivorans, Trichormus variabilis, Gloeobacter violaceus, Moorella thermoacetica, Synechocystis sp., Syntrophobacter fumaroxidans, Geobacter sulfurreducens, Methanothermobacter thermautotrophicus, Leptospira interrogans, Desulfitobacterium hafniense, Bacteroides fragilis]
Names used: aq_273 [Aquifex aeolicus]; Ava_1277 [Trichormus variabilis]; Ava_2354 [Trichormus variabilis]; BF2666 [Bacteroides fragilis]; CT390 [Chlamydia trachomatis]; Cthe_0816 [Acetivibrio thermocellus]; DapL [Methanosphaera stadtmanae, Candidatus Protochlamydia amoebophila, Chlamydia trachomatis, Aquifex aeolicus, Methanosarcina acetivorans, Trichormus variabilis, Gloeobacter violaceus, Moorella thermoacetica, Synechocystis sp., Syntrophobacter fumaroxidans, Geobacter sulfurreducens, Methanothermobacter thermautotrophicus, Acetivibrio thermocellus, Leptospira interrogans, Desulfitobacterium hafniense, Bacteroides fragilis]; Dhaf_1761 [Desulfitobacterium hafniense]; glr4108 [Gloeobacter violaceus]; GSU0162 [Geobacter sulfurreducens]; LIC12841 [Leptospira interrogans]; LL-DAP aminotransferase [Methanosphaera stadtmanae, Candidatus Protochlamydia amoebophila, Chlamydia trachomatis, Aquifex aeolicus, Methanosarcina acetivorans, Trichormus variabilis, Gloeobacter violaceus, Moorella thermoacetica, Synechocystis sp., Syntrophobacter fumaroxidans, Geobacter sulfurreducens, Methanothermobacter thermautotrophicus, Acetivibrio thermocellus, Leptospira interrogans, Desulfitobacterium hafniense, Bacteroides fragilis]; MA1712 [Methanosarcina acetivorans]; Moth_0889 [Moorella thermoacetica]; Msp_0924 [Methanosphaera stadtmanae]; MTH52 [Methanothermobacter thermautotrophicus]; pc0685 [Candidatus Protochlamydia amoebophila]; Sfum_0054 [Syntrophobacter fumaroxidans]; sll0480 [Synechocystis sp.]

Fan, C.; Clay, M.D.; Deyholos, M.K.; Vederas, J.C. Exploration of inhibitors for diaminopimelate aminotransferase (2010), Bioorg. Med. Chem., 18, 2141-2151.
Organisms: Arabidopsis thaliana
Substrates and products: L-2-amino-6-oxopimelate + L-glutamate + H2O -> LL-2,6-diaminopimelate + 2-oxoglutarate
Cofactors: pyridoxal 5'-phosphate
Inhibitors (-): (2-[(E)-[1-(4-chlorophenyl)-2,4,6-trioxotetrahydropyrimidin-5(2H)-ylidene]methyl]-1H-indol-1-yl)acetic acid (14% inhibition at 0.01 mM); (2-[(E)-[1-methyl-3-(4-methylphenyl)-2,4,6-trioxotetrahydropyrimidin-5(2H)-ylidene]methyl]-1H-indol-1-yl)acetic acid (17% inhibition at 0.01 mM); (2E)-2-cyano-3-[5-(dimethylamino)furan-2-yl]-N-(3,4-dimethylphenyl)prop-2-enamide (14% inhibition at 0.01 mM); (2Z)-N'-nitro-2-[[5-(3-nitrophenyl)furan-2-yl]methylidene]hydrazinecarboximidamide (13% inhibition at 0.01 mM); (3E)-1-[(4-methoxyphenyl)sulfonyl]-3-[4-oxo-3-(prop-2-en-1-yl)-2-thioxo-1,3-thiazolidin-5-ylidene]-1,3-dihydro-2H-indol-2-one (18% inhibition at 0.01 mM); (3E)-1-[(4-methylphenyl)sulfonyl]-3-(4-oxo-2-thioxo-1,3-thiazolidin-5-ylidene)-1,3-dihydro-2H-indol-2-one (25% inhibition at 0.01 mM); (3E)-3-[2-(2,4-dimethyl-1,3-thiazol-5-yl)-2-oxoethylidene]-3,4-dihydroquinoxalin-2(1H)-one (18% inhibition at 0.01 mM); (3E)-3-[2-oxo-2-(thiophen-2-yl)ethylidene]-3,4-dihydroquinoxalin-2(1H)-one (15% inhibition at 0.01 mM); (3Z)-3-(2,4-dimethoxybenzylidene)-5-phenylfuran-2(3H)-one (14% inhibition at 0.01 mM); (5E)-5-(1H-indol-2-ylmethylidene)-1-(4-methylphenyl)-2-thioxodihydropyrimidine-4,6(1H,5H)-dione (16% inhibition at 0.01 mM); (5E)-5-[(1-benzyl-1H-indol-2-yl)methylidene]-1-(2-methoxyphenyl)-2-thioxodihydropyrimidine-4,6(1H,5H)-dione (20% inhibition at 0.01 mM); (5E)-5-[(1-methyl-1H-indol-2-yl)methylidene]-1-(prop-2-en-1-yl)-2-thioxodihydropyrimidine-4,6(1H,5H)-dione (35% inhibition at 0.01 mM); (5E)-5-[(1-methyl-1H-indol-2-yl)methylidene]-1-prop-2-en-1-yl-2-thioxodihydropyrimidine-4,6(1H,5H)-dione (45% inhibition at 0.01 mM); (5E)-5-[[1-(4-nitrobenzyl)-1H-indol-2-yl]methylidene]-1-(prop-2-en-1-yl)-2-thioxodihydropyrimidine-4,6(1H,5H)-dione (33% inhibition at 0.01 mM); (5Z)-1-(3-bromophenyl)-5-(furan-2-ylmethylidene)-2-thioxodihydropyrimidine-4,6(1H,5H)-dione (17% inhibition at 0.01 mM); (5Z)-3-(1,1-dioxidotetrahydrothiophen-3-yl)-5-[[1-phenyl-3-(thiophen-2-yl)-1H-pyrazol-4-yl]methylidene]-2-thioxo-1,3-thiazolidin-4-one (13% inhibition at 0.01 mM); (5Z)-5-(3-iodo-4-methoxybenzylidene)-2-thioxo-1,3-thiazolidin-4-one (29% inhibition at 0.01 mM); (5Z)-5-[(3-methylthiophen-2-yl)methylidene]-3-(1-phenylethyl)-2-thioxo-1,3-thiazolidin-4-one (13% inhibition at 0.01 mM); (5Z)-5-[(3-methylthiophen-2-yl)methylidene]-3-(tetrahydrofuran-2-ylmethyl)-2-thioxo-1,3-thiazolidin-4-one (14% inhibition at 0.01 mM); (5Z)-5-[(6-bromo-1,3-benzodioxol-5-yl)methylidene]-2-(4-methylphenyl)-1,3-thiazol-4(5H)-one (13% inhibition at 0.01 mM); (5Z)-5-[5-(2-chlorobenzyl)-2-hydroxybenzylidene]-3-ethyl-2-thioxo-1,3-thiazolidin-4-one (13% inhibition at 0.01 mM); (5Z)-5-[[5-(2-bromo-4-nitrophenyl)furan-2-yl]methylidene]-2-imino-1,3-thiazolidin-4-one (13% inhibition at 0.01 mM); (5Z)-5-[[5-(3-chlorophenyl)furan-2-yl]methylidene]-1-(4-methoxyphenyl)pyrimidine-2,4,6(1H,3H,5H)-trione (20% inhibition at 0.01 mM); (Z)-3-amino-5-(4-methoxybenzylidene)-2-thioxothiazolidin-4-one; (Z)-3-ethyl-5-(2-hydroxybenzylidene)-2-thioxothiazolidin-4-one; (Z)-3-ethyl-5-(4-methoxybenzylidene)-2-thioxothiazolidin-4-one; (Z)-3-ethyl-5-(naphthalen-1-ylmethylene)-2-thioxothiazolidin-4-one; (Z)-3-ethyl-5-(quinolin-5-ylmethylene)-2-thioxothiazolidin-4-one; (Z)-5-(2-hydroxybenzylidene)-2-thioxothiazolidin-4-one; (Z)-5-(4-(dimethylamino)benzylidene)-2-thioxothiazolidin-4-one; (Z)-5-(4-chlorobenzylidene)-2-thioxothiazolidin-4-one; (Z)-5-(4-chlorobenzylidene)-3-ethyl-2-thioxothiazolidin-4-one; (Z)-5-(4-methoxybenzylidene)-2-thioxothiazolidin-4-one; (Z)-5-benzylidene-3-ethyl-2-thioxothiazolidin-4-one; (Z)-N -(5-((5-(4-nitrophenyl)furan-2-yl)methylene)-4-oxo-2-thioxothiazolidin-3-yl)acetamide; (Z)-N-(5-(4-methoxybenzylidene)-4-oxo-2-thioxothiazolidin-3-yl)acetamide; 1,3-dimethyl-5-[[1-(3-nitrophenyl)-1H-pyrrol-2-yl]methylidene]pyrimidine-2,4,6(1H,3H,5H)-trione (13% inhibition at 0.01 mM); 1-(4-fluorophenyl)-2-[[4-phenyl-5-(3,4,5-trimethoxyphenyl)-4H-1,2,4-triazol-3-yl]sulfanyl]ethanone (14% inhibition at 0.01 mM)
Inhibitors (-): 2-(2-[(E)-[1-(4-fluorophenyl)-2,4,6-trioxotetrahydropyrimidin-5(2H)-ylidene]methyl]-1H-indol-1-yl)-N-phenylacetamide (18% inhibition at 0.01 mM); 2-thioxo-5-[(1,2,5-trimethyl-1H-pyrrol-3-yl)methylidene]dihydropyrimidine-4,6(1H,5H)-dione (15% inhibition at 0.01 mM); 2-[(2E)-2-(2-oxo-5-phenylfuran-3(2H)-ylidene)hydrazinyl]benzoic acid (16% inhibition at 0.01 mM); 3-cyclopropyl-N'-[(1E)-1-(4-methylphenyl)ethylidene]-1H-pyrazole-5-carbohydrazide (14% inhibition at 0.01 mM); 3-[2-[(4-acetylphenyl)amino]-1,3-thiazol-4-yl]-2H-chromen-2-one (16% inhibition at 0.01 mM); 4-[(E)-[2-(2-chlorophenyl)-5-oxo-1,3-oxazol-4(5H)-ylidene]methyl]-2-hydroxyphenyl 2-chlorobenzoate (30% inhibition at 0.01 mM); 5-(4-methylphenyl)-4-[[(E)-(2,4,5-trimethoxyphenyl)methylidene]amino]-4H-1,2,4-triazole-3-thiol (18% inhibition at 0.01 mM); 5-([1-[2-(3,4-dimethylphenoxy)ethyl]-1H-indol-2-yl]methylidene)pyrimidine-2,4,6(1H,3H,5H)-trione (28% inhibition at 0.01 mM); 5-[(5-hydroxy-1-phenyl-1H-pyrazol-4-yl)methylidene]-1,3-dimethylpyrimidine-2,4,6(1H,3H,5H)-trione (20% inhibition at 0.01 mM); 5-[3-[(2-chlorobenzyl)oxy]-4-methoxybenzylidene]-2-thioxodihydropyrimidine-4,6(1H,5H)-dione (48% inhibition at 0.01 mM); 8-methoxy-3-[(2-methylprop-2-en-1-yl)oxy]-6H-benzo[c]chromen-6-one (25% inhibition at 0.01 mM); ethyl (5Z)-5-[[4-(dimethylamino)phenyl]methylidene]-2-[(4-methoxyphenyl)amino]-4-oxo-4,5-dihydrothiophene-3-carboxylate (22% inhibition at 0.01 mM); ethyl (5Z)-5-[[4-(dimethylamino)phenyl]methylidene]-2-[(4-nitrophenyl)amino]-4-oxo-4,5-dihydrothiophene-3-carboxylate (19% inhibition at 0.01 mM); ethyl 4-(5-[(Z)-[2,4,6-trioxo-1-(prop-2-en-1-yl)tetrahydropyrimidin-5(2H)-ylidene]methyl]furan-2-yl)benzoate (16% inhibition at 0.01 mM); not inhibited by (Z)-5-benzylidene-2-thioxothiazolidin-4-one, (Z)-5-(naphthalen-1-ylmethylene)-2-thioxothiazolidin-4-one, (Z)-3-amino-5-benzylidene-2-thioxothiazolidin-4-one, (Z)-3-amino-5-(4-chlorobenzylidene)-2-thioxothiazolidin-4-one, (Z)-N-(5-benzylidene-4-oxo-2-thioxothiazolidin-3-yl)-acetamide, (Z)-N-(5-(4-chlorobenzylidene)-4-oxo-2-thioxothiazolidin-3-yl)acetamide, and (Z)-5-(2-nitrobenzylidene)-2-thioxothiazolidin-4-one; N'-[(E)-(2,4-dihydroxyphenyl)methylidene]-5-nitro-3-phenyl-1H-indole-2-carbohydrazide (15% inhibition at 0.01 mM); N'-[(Z)-(4-fluorophenyl)methylidene]-3-(naphthalen-2-yl)-1H-pyrazole-5-carbohydrazide (14% inhibition at 0.01 mM); N-[(2E,5Z)-5-[[5-(4-nitrophenyl)furan-2-yl]methylidene]-4-oxo-1,3-thiazolidin-2-ylidene]acetamide (52% inhibition at 0.01 mM); N-[(5E)-5-[(5-bromofuran-2-yl)methylidene]-4-oxo-2-thioxo-1,3-thiazolidin-3-yl]acetamide (13% inhibition at 0.01 mM); N-[3-(hydrazinylcarbonyl)naphthalen-2-yl]benzenesulfonamide (33% inhibition at 0.01 mM); N-[3-[(2,5-dimethoxyphenyl)amino]quinoxalin-2-yl]-3-nitrobenzenesulfonamide (13% inhibition at 0.01 mM); N-[[2-(2-chlorophenyl)-1,3-benzoxazol-5-yl]carbamothioyl]-3-methyl-1-benzofuran-2-carboxamide (19% inhibition at 0.01 mM)
IC50: 0.005 mM for N-[3-(hydrazinylcarbonyl)naphthalen-2-yl]benzenesulfonamide; 0.025 mM for 2-thioxo-5-[(1,2,5-trimethyl-1H-pyrrol-3-yl)methylidene]dihydropyrimidine-4,6(1H,5H)-dione; 0.031 mM for (3E)-3-[2-oxo-2-(thiophen-2-yl)ethylidene]-3,4-dihydroquinoxalin-2(1H)-one; 0.033 mM for (5E)-5-[(1-methyl-1H-indol-2-yl)methylidene]-1-prop-2-en-1-yl-2-thioxodihydropyrimidine-4,6(1H,5H)-dione; 0.037 mM for (2-[(E)-[1-methyl-3-(4-methylphenyl)-2,4,6-trioxotetrahydropyrimidin-5(2H)-ylidene]methyl]-1H-indol-1-yl)acetic acid; 0.039 mM for 2-[(2E)-2-(2-oxo-5-phenylfuran-3(2H)-ylidene)hydrazinyl]benzoic acid; 0.041 mM for N-[(5E)-5-[(5-bromofuran-2-yl)methylidene]-4-oxo-2-thioxo-1,3-thiazolidin-3-yl]acetamide; 0.042 mM for (5Z)-5-[[5-(3-chlorophenyl)furan-2-yl]methylidene]-1-(4-methoxyphenyl)pyrimidine-2,4,6(1H,3H,5H)-trione; 0.045 mM for 5-[(5-hydroxy-1-phenyl-1H-pyrazol-4-yl)methylidene]-1,3-dimethylpyrimidine-2,4,6(1H,3H,5H)-trione; 0.045 mM for N'-[(E)-(2,4-dihydroxyphenyl)methylidene]-5-nitro-3-phenyl-1H-indole-2-carbohydrazide; 0.046 mM for (5Z)-5-[5-(2-chlorobenzyl)-2-hydroxybenzylidene]-3-ethyl-2-thioxo-1,3-thiazolidin-4-one; 0.052 mM for 2-(2-[(E)-[1-(4-fluorophenyl)-2,4,6-trioxotetrahydropyrimidin-5(2H)-ylidene]methyl]-1H-indol-1-yl)-N-phenylacetamide; 0.056 mM for (3E)-3-[2-(2,4-dimethyl-1,3-thiazol-5-yl)-2-oxoethylidene]-3,4-dihydroquinoxalin-2(1H)-one; 0.062 mM for (5E)-5-[(1-benzyl-1H-indol-2-yl)methylidene]-1-(2-methoxyphenyl)-2-thioxodihydropyrimidine-4,6(1H,5H)-dione; 0.065 mM for (2-[(E)-[1-(4-chlorophenyl)-2,4,6-trioxotetrahydropyrimidin-5(2H)-ylidene]methyl]-1H-indol-1-yl)acetic acid; 0.069 mM for (5E)-5-[[1-(4-nitrobenzyl)-1H-indol-2-yl]methylidene]-1-(prop-2-en-1-yl)-2-thioxodihydropyrimidine-4,6(1H,5H)-dione; 0.07 mM for (3E)-1-[(4-methylphenyl)sulfonyl]-3-(4-oxo-2-thioxo-1,3-thiazolidin-5-ylidene)-1,3-dihydro-2H-indol-2-one; 0.073 mM for (Z)-N -(5-((5-(4-nitrophenyl)furan-2-yl)methylene)-4-oxo-2-thioxothiazolidin-3-yl)acetamide (in 100 mM HEPES-KOH, pH 7.6); 0.075 mM for (5E)-5-[(1-methyl-1H-indol-2-yl)methylidene]-1-(prop-2-en-1-yl)-2-thioxodihydropyrimidine-4,6(1H,5H)-dione; 0.078 mM for N-[(2E,5Z)-5-[[5-(4-nitrophenyl)furan-2-yl]methylidene]-4-oxo-1,3-thiazolidin-2-ylidene]acetamide; 0.081 mM for 4-[(E)-[2-(2-chlorophenyl)-5-oxo-1,3-oxazol-4(5H)-ylidene]methyl]-2-hydroxyphenyl 2-chlorobenzoate; 0.083 mM for N-[[2-(2-chlorophenyl)-1,3-benzoxazol-5-yl]carbamothioyl]-3-methyl-1-benzofuran-2-carboxamide; 0.085 mM for (5Z)-5-[[5-(2-bromo-4-nitrophenyl)furan-2-yl]methylidene]-2-imino-1,3-thiazolidin-4-one; 0.099 mM for 5-([1-[2-(3,4-dimethylphenoxy)ethyl]-1H-indol-2-yl]methylidene)pyrimidine-2,4,6(1H,3H,5H)-trione; 0.117 mM for (5Z)-3-(1,1-dioxidotetrahydrothiophen-3-yl)-5-[[1-phenyl-3-(thiophen-2-yl)-1H-pyrazol-4-yl]methylidene]-2-thioxo-1,3-thiazolidin-4-one; 0.121 mM for 5-[3-[(2-chlorobenzyl)oxy]-4-methoxybenzylidene]-2-thioxodihydropyrimidine-4,6(1H,5H)-dione; 0.127 mM for (5Z)-5-[(3-methylthiophen-2-yl)methylidene]-3-(1-phenylethyl)-2-thioxo-1,3-thiazolidin-4-one; 0.127 mM for (Z)-5-(4-(dimethylamino)benzylidene)-2-thioxothiazolidin-4-one (in 100 mM HEPES-KOH, pH 7.6); 0.13 mM for (5Z)-5-[(6-bromo-1,3-benzodioxol-5-yl)methylidene]-2-(4-methylphenyl)-1,3-thiazol-4(5H)-one; 0.141 mM for ethyl (5Z)-5-[[4-(dimethylamino)phenyl]methylidene]-2-[(4-nitrophenyl)amino]-4-oxo-4,5-dihydrothiophene-3-carboxylate; 0.142 mM for (Z)-5-(4-methoxybenzylidene)-2-thioxothiazolidin-4-one (in 100 mM HEPES-KOH, pH 7.6); 0.153 mM for N-[3-[(2,5-dimethoxyphenyl)amino]quinoxalin-2-yl]-3-nitrobenzenesulfonamide; 0.155 mM for (Z)-3-amino-5-(4-methoxybenzylidene)-2-thioxothiazolidin-4-one (in 100 mM HEPES-KOH, pH 7.6); 0.159 mM for (3Z)-3-(2,4-dimethoxybenzylidene)-5-phenylfuran-2(3H)-one; 0.161 mM for N'-[(Z)-(4-fluorophenyl)methylidene]-3-(naphthalen-2-yl)-1H-pyrazole-5-carbohydrazide; 0.164 mM for (5E)-5-(1H-indol-2-ylmethylidene)-1-(4-methylphenyl)-2-thioxodihydropyrimidine-4,6(1H,5H)-dione; 0.18 mM for (5Z)-5-(3-iodo-4-methoxybenzylidene)-2-thioxo-1,3-thiazolidin-4-one
IC50: 0.19 mM for (Z)-3-ethyl-5-(quinolin-5-ylmethylene)-2-thioxothiazolidin-4-one (in 100 mM HEPES-KOH, pH 7.6); 0.194 mM for (3E)-1-[(4-methoxyphenyl)sulfonyl]-3-[4-oxo-3-(prop-2-en-1-yl)-2-thioxo-1,3-thiazolidin-5-ylidene]-1,3-dihydro-2H-indol-2-one; 0.2 mM for (5Z)-1-(3-bromophenyl)-5-(furan-2-ylmethylidene)-2-thioxodihydropyrimidine-4,6(1H,5H)-dione; 0.2 mM for ethyl (5Z)-5-[[4-(dimethylamino)phenyl]methylidene]-2-[(4-methoxyphenyl)amino]-4-oxo-4,5-dihydrothiophene-3-carboxylate (IC50 above 0.2 mM); 0.2 mM for (5Z)-5-[(3-methylthiophen-2-yl)methylidene]-3-(tetrahydrofuran-2-ylmethyl)-2-thioxo-1,3-thiazolidin-4-one (IC50 above 0.2 mM); 0.2 mM for ethyl 4-(5-[(Z)-[2,4,6-trioxo-1-(prop-2-en-1-yl)tetrahydropyrimidin-5(2H)-ylidene]methyl]furan-2-yl)benzoate (IC50 above 0.2 mM); 0.2 mM for 1,3-dimethyl-5-[[1-(3-nitrophenyl)-1H-pyrrol-2-yl]methylidene]pyrimidine-2,4,6(1H,3H,5H)-trione (IC50 above 0.2 mM); 0.2 mM for (2E)-2-cyano-3-[5-(dimethylamino)furan-2-yl]-N-(3,4-dimethylphenyl)prop-2-enamide (IC50 above 0.2 mM); 0.2 mM for 3-cyclopropyl-N'-[(1E)-1-(4-methylphenyl)ethylidene]-1H-pyrazole-5-carbohydrazide (IC50 above 0.2 mM); 0.2 mM for (2Z)-N'-nitro-2-[[5-(3-nitrophenyl)furan-2-yl]methylidene]hydrazinecarboximidamide (IC50 above 0.2 mM); 0.2 mM for 3-[2-[(4-acetylphenyl)amino]-1,3-thiazol-4-yl]-2H-chromen-2-one (IC50 above 0.2 mM); 0.2 mM for 8-methoxy-3-[(2-methylprop-2-en-1-yl)oxy]-6H-benzo[c]chromen-6-one (IC50 above 0.2 mM); 0.2 mM for 5-(4-methylphenyl)-4-[[(E)-(2,4,5-trimethoxyphenyl)methylidene]amino]-4H-1,2,4-triazole-3-thiol (IC50 above 0.2 mM); 0.2 mM for 1-(4-fluorophenyl)-2-[[4-phenyl-5-(3,4,5-trimethoxyphenyl)-4H-1,2,4-triazol-3-yl]sulfanyl]ethanone (IC50 above 0.2 mM); 0.2 mM for (Z)-5-(4-chlorobenzylidene)-2-thioxothiazolidin-4-one (IC50 above 0.2 mM, in 100 mM HEPES-KOH, pH 7.6); 0.2 mM for (Z)-5-(2-hydroxybenzylidene)-2-thioxothiazolidin-4-one (IC50 above 0.2 mM, in 100 mM HEPES-KOH, pH 7.6); 0.2 mM for (Z)-5-benzylidene-3-ethyl-2-thioxothiazolidin-4-one (IC50 above 0.2 mM, in 100 mM HEPES-KOH, pH 7.6); 0.2 mM for (Z)-3-ethyl-5-(2-hydroxybenzylidene)-2-thioxothiazolidin-4-one (IC50 above 0.2 mM, in 100 mM HEPES-KOH, pH 7.6); 0.2 mM for (Z)-3-ethyl-5-(4-methoxybenzylidene)-2-thioxothiazolidin-4-one (IC50 above 0.2 mM, in 100 mM HEPES-KOH, pH 7.6); 0.2 mM for (Z)-5-(4-chlorobenzylidene)-3-ethyl-2-thioxothiazolidin-4-one (IC50 above 0.2 mM, in 100 mM HEPES-KOH, pH 7.6); 0.2 mM for (Z)-N-(5-(4-methoxybenzylidene)-4-oxo-2-thioxothiazolidin-3-yl)acetamide (IC50 above 0.2 mM, in 100 mM HEPES-KOH, pH 7.6); 0.2 mM for (Z)-3-ethyl-5-(naphthalen-1-ylmethylene)-2-thioxothiazolidin-4-one (IC50 above 0.2 mM,in 100 mM HEPES-KOH, pH 7.6)
Cloning: expressed in Escherichia coli
Names used: diaminopimelate aminotransferase; LL-DAP-AT

Watanabe, N.; Clay, M.D.; van Belkum, M.J.; Cherney, M.M.; Vederas, J.C.; James, M.N. Mechanism of substrate recognition and PLP-induced conformational changes in LL-diaminopimelate aminotransferase from Arabidopsis thaliana (2008), J. Mol. Biol., 384, 1314-1329.
Organisms: Arabidopsis thaliana
Protein: DAP (Q93ZN9)
Substrates and products: L-2-amino-6-oxopimelate + L-glutamate + H2O <=> LL-2,6-diaminopimelate + 2-oxoglutarate
Cofactors: pyridoxal 5'-phosphate
Variants: K270N (catalytically inactive mutant); K270Q (catalytically inactive mutant)
Subunits: homodimer (x-ray crystallography)
Crystal structure: in complex with N-(5'-phosphopyridoxyl)-L-glutamate and N-(5'-phosphopyridoxyl)-LL-diaminopimelate, hanging drop vapor diffusion method, using 45% (w/v) (NH4)2SO4, 0.1 M HEPES pH 7.5, 3% (w/v) PEG400
Names used: diaminopimelate aminotransferase; LL-DAP-AT

Hudson, A.O.; Giron, I.; Dobson, R.C. Crystallization and preliminary X-ray diffraction analysis of L,L-diaminopimelate aminotransferase (DapL) from Chlamydomonas reinhardtii (2011), Acta Crystallogr. Sect. F, 67, 140-143.
Organisms: Chlamydomonas reinhardtii, Chlamydomonas reinhardtii CC-1690
Substrates and products: L-glutamate + tetrahydrodipicolinate + H2O <=> LL-diaminopimelate + 2-oxoglutarate [Chlamydomonas reinhardtii, Chlamydomonas reinhardtii CC-1690]; LL-diaminopimelate + 2-oxoglutarate <=> L-glutamate + tetrahydrodipicolinate + H2O [Chlamydomonas reinhardtii, Chlamydomonas reinhardtii CC-1690]
Specific activity: 0.7 µmol/min/mg (substrate tetrahydrodipicolinate, pH not specified in the publication, temperature not specified in the publication) [Chlamydomonas reinhardtii]; 12 µmol/min/mg (substrate L,L-diaminopimelate, pH not specified in the publication, temperature not specified in the publication) [Chlamydomonas reinhardtii]
Crystal structure: sitting-drop vapour-diffusion method, PEG 3350 [Chlamydomonas reinhardtii]
Cloning: S- and His-tagged protein expressed in Escherichia coli BL21-CodonPlus-RIPL [Chlamydomonas reinhardtii]
Purification: immobilized metal ion affinity chromatography, gel filtration [Chlamydomonas reinhardtii]
Names used: L,L-diaminopimelate aminotransferase [Chlamydomonas reinhardtii]

Sobolev, V.; Edelman, M.; Dym, O.; Unger, T.; Albeck, S.; Kirma, M.; Galili, G. Structure of ALD1, a plant-specific homologue of the universal diaminopimelate aminotransferase enzyme of lysine biosynthesis (2013), Acta Crystallogr. Sect. F, 69, 84-89.
Organisms: Arabidopsis thaliana
Protein: ALD1 (Q9ZQI7)
Cofactors: pyridoxal 5'-phosphate
Subunits: homodimer (gel filtration)
Crystal structure: PEG 3350; to 2.3 A resolution. The large donain (Pro85Ser338) consists of 254 residues and has an alpha-beta-alpha sandwich fold. The large domain includes both the pyridoxal phosphate-binding site and the dimerization site. The small domain is composed of the remaining residues, Gly34Ile84 and Ser339Thr441. The small domain has an alpha/beta architecture, with a beta-sheet surrounded by two outer layers alpha-helices
Cloning: His-tagged protein (amino acid residue 21-456) expressed in Escherichia coli BL21(DE3)
Purification: immobilized metal ion affinity chromatography (Ni2+), gel filtration
Names used: Ald1; diaminopimelate aminotransferase

Watanabe, N.; James, M.N. Structural insights for the substrate recognition mechanism of LL-diaminopimelate aminotransferase (2011), Biochim. Biophys. Acta, 1814, 1528-1533.
Organisms: Arabidopsis thaliana, Chlamydia trachomatis
Substrates and products: L-glutamate + tetrahydrodipicolinate + H2O <=> LL-diaminopimelate + 2-oxoglutarate [Chlamydia trachomatis]; L-glutamate + tetrahydrodipicolinate + H2O <=> LL-diaminopimelate + 2-oxoglutarate (slightly active (1%-2%) with meso-diaminopimelate, lysine and L-ornithine) [Arabidopsis thaliana]; LL-diaminopimelate + 2-oxoglutarate <=> L-glutamate + tetrahydrodipicolinate + H2O (also active (17%-21%) with lysine, L-ornithine and cystathionine) [Chlamydia trachomatis]; meso-diaminopimelate + 2-oxoglutarate <=> L-glutamate + tetrahydrodipicolinate + H2O [Chlamydia trachomatis]
Cofactors: pyridoxal 5'-phosphate [Chlamydia trachomatis, Arabidopsis thaliana]
Inhibitors (-): N-[(5Z)-5-[(5-bromofuran-2-yl)methylidene]-4-oxo-2-thioxo-1,3-thiazolidin-3-yl]acetamide [Arabidopsis thaliana]; N-[3-(hydrazinylcarbonyl)naphthalen-2-yl]benzenesulfonamide [Arabidopsis thaliana]
IC50: 0.005 mM for N-[3-(hydrazinylcarbonyl)naphthalen-2-yl]benzenesulfonamide (pH not specified in the publication, temperature not specified in the publication) [Arabidopsis thaliana]; 0.041 mM for N-[(5Z)-5-[(5-bromofuran-2-yl)methylidene]-4-oxo-2-thioxo-1,3-thiazolidin-3-yl]acetamide (pH not specified in the publication, temperature not specified in the publication) [Arabidopsis thaliana]
Names used: L,L-diaminopimelate aminotransferase [Arabidopsis thaliana]; LL-diaminopimelate aminotransferase [Chlamydia trachomatis]

Nachar, V.R.; Savka, F.C.; McGroty, S.E.; Donovan, K.A.; North, R.A.; Dobson, R.C.; Buckley, L.J.; Hudson, A.O. Genomic and biochemical analysis of the diaminopimelate and lysine biosynthesis pathway in Verrucomicrobium spinosum: Identification and partial characterization of L,L-diaminopimelate aminotransferase and UDP-N-acetylmuramoylalanyl-D-glutamyl-2,6-meso-diaminopimelate ligase (2012), Front. Microbiol., 3, 183.
Organisms: Verrucomicrobium spinosum, Verrucomicrobium spinosum DSM 4136T
Substrates and products: LL-2,6-diaminopimelate + 2-oxoglutarate -> 2,3,4,5-tetrahydrodipicolinate + L-glutamate + H2O (slightly active (1%-8%) with meso-diaminopimelate, L-lysine, L-ornithine, pyruvate, oxaloacetate and oxovalerate) [Verrucomicrobium spinosum, Verrucomicrobium spinosum DSM 4136T]
Cloning: His-tagged protein expressed in Escherichia coli BL21-CodonPlus-RIPL, also used in functional complementation experiments [Verrucomicrobium spinosum]
Purification: immobilized metal ion affinity chromatography [Verrucomicrobium spinosum]
Names used: L,L-diaminopimelate aminotransferase [Verrucomicrobium spinosum]

Liu, Y.; White, R.H.; Whitman, W.B. Methanococci use the diaminopimelate aminotransferase (DapL) pathway for lysine biosynthesis (2010), J. Bacteriol., 192, 3304-3310.
Organisms: Methanococcus maripaludis
Natural substrates and products: L-glutamate + tetrahydrodipicolinate + H2O <=> LL-diaminopimelate + 2-oxoglutarate; LL-diaminopimelate + 2-oxoglutarate <=> L-glutamate + tetrahydrodipicolinate + H2O
Cofactors: pyridoxal 5'-phosphate
KM: 0.0828 mM for LL-diaminopimelate (pH 8.5, 70°C); 0.42 mM for 2-oxoglutarate (pH 8.5, 70°C)
kcat: 0.31 s-1 for LL-diaminopimelate (after correction for a purity of 70%, pH 8.5, 70°C)
Specific activity: 0.39 µmol/min/mg (pH 8.5, 70°C)
Function: physiological function (lysine biosynthesis pathway)
Molecular weight: 47900 Da (for the protomer)
pH optimum: 8.5
pH range: 6-10 (about 40% activity at pH 6.0, about 50% activity at pH 10.0)
Temperature optimum: 70 °C
Temperature range: 45-100 °C
Thermal stability: 100 °C (pH 8.5, at least for 30 min)
Cloning: expressed in Escherichia coli Origami 2(DE3), also used in complementation experiments
Purification: cell extract for 10 min at 70°C, centrifugation, anion-exchange chromatography
Names used: diaminopimelate aminotransferase

Watanabe, N.; Clay, M.D.; van Belkum, M.J.; Fan, C.; Vederas, J.C.; James, M.N. The structure of LL-diaminopimelate aminotransferase from Chlamydia trachomatis: implications for its broad substrate specificity (2011), J. Mol. Biol., 411, 649-660.
Organisms: Chlamydia trachomatis
Protein: dapL (O84395)
Substrates and products: LL-diaminopimelate + 2-oxoglutarate -> L-glutamate + tetrahydrodipicolinate + H2O; meso-diaminopimelate + 2-oxoglutarate -> L-glutamate + tetrahydrodipicolinate + H2O
Cofactors: pyridoxal 5'-phosphate
Subunits: homodimer (crystal structure analysis)
Crystal structure: sitting-drop vapor diffusion methodPEG 6000
Cloning: DNA chemically synthesized, His-tagged protein expressed in Escherichia coli M15(pREP4) and Escherichia coli BL21(DE3)
Purification: immobilized metal ion affinity chromatography
Names used: LL-diaminopimelate aminotransferase

Fan, C.; Vederas, J.C. Synthesis and structure-activity relationships of o-sulfonamido-arylhydrazides as inhibitors of LL-diaminopimelate aminotransferase (LL-DAP-AT) (2012), Org. Biomol. Chem., 10, 5815-5819.
Organisms: Arabidopsis thaliana
Substrates and products: LL-diaminopimelate + 2-oxoglutarate <=> L-glutamate + tetrahydrodipicolinate + H2O
Cofactors: pyridoxal 5'-phosphate
Inhibitors (-): 4-chloro-N-[5-fluoro-2-(hydrazinylcarbonyl)phenyl]benzenesulfonamide; 4-fluoro-N-[5-fluoro-2-(hydrazinylcarbonyl)phenyl]benzenesulfonamide; N-[2-(hydrazinylcarbonyl)-4,5-dimethoxyphenyl]benzenesulfonamide; N-[2-(hydrazinylcarbonyl)-5-(trifluoromethyl)phenyl]benzenesulfonamide; N-[2-(hydrazinylcarbonyl)-5-methoxyphenyl]benzenesulfonamide; N-[2-(hydrazinylcarbonyl)-5-methylphenyl]benzenesulfonamide; N-[2-(hydrazinylcarbonyl)phenyl]benzenesulfonamide; N-[3-(hydrazinylcarbonyl)naphthalen-2-yl]benzenesulfonamide; N-[4,5-difluoro-2-(hydrazinylcarbonyl)phenyl]benzenesulfonamide; N-[5-chloro-2-(hydrazinylcarbonyl)phenyl]benzenesulfonamide; N-[5-fluoro-2-(hydrazinylcarbonyl)phenyl]-4-methoxybenzenesulfonamide; N-[5-fluoro-2-(hydrazinylcarbonyl)phenyl]-4-methylbenzenesulfonamide; N-[5-fluoro-2-(hydrazinylcarbonyl)phenyl]benzenesulfonamide
IC50: 0.0025 mM for N-[5-fluoro-2-(hydrazinylcarbonyl)phenyl]benzenesulfonamide (pH not specified in the publication, temperature not specified in the publication); 0.0034 mM for N-[5-fluoro-2-(hydrazinylcarbonyl)phenyl]-4-methoxybenzenesulfonamide (pH not specified in the publication, temperature not specified in the publication); 0.0038 mM for N-[2-(hydrazinylcarbonyl)-5-(trifluoromethyl)phenyl]benzenesulfonamide (pH not specified in the publication, temperature not specified in the publication); 0.0041 mM for N-[5-chloro-2-(hydrazinylcarbonyl)phenyl]benzenesulfonamide (pH not specified in the publication, temperature not specified in the publication); 0.0045 mM for N-[2-(hydrazinylcarbonyl)-5-methoxyphenyl]benzenesulfonamide (pH not specified in the publication, temperature not specified in the publication); 0.005 mM for N-[3-(hydrazinylcarbonyl)naphthalen-2-yl]benzenesulfonamide (pH not specified in the publication, temperature not specified in the publication); 0.0053 mM for 4-chloro-N-[5-fluoro-2-(hydrazinylcarbonyl)phenyl]benzenesulfonamide (pH not specified in the publication, temperature not specified in the publication); 0.0056 mM for N-[5-fluoro-2-(hydrazinylcarbonyl)phenyl]-4-methylbenzenesulfonamide (pH not specified in the publication, temperature not specified in the publication); 0.0059 mM for N-[4,5-difluoro-2-(hydrazinylcarbonyl)phenyl]benzenesulfonamide (pH not specified in the publication, temperature not specified in the publication); 0.0075 mM for 4-fluoro-N-[5-fluoro-2-(hydrazinylcarbonyl)phenyl]benzenesulfonamide (pH not specified in the publication, temperature not specified in the publication); 0.0079 mM for N-[2-(hydrazinylcarbonyl)-5-methylphenyl]benzenesulfonamide (pH not specified in the publication, temperature not specified in the publication); 0.0132 mM for N-[2-(hydrazinylcarbonyl)phenyl]benzenesulfonamide (pH not specified in the publication, temperature not specified in the publication); 0.0207 mM for N-[2-(hydrazinylcarbonyl)-4,5-dimethoxyphenyl]benzenesulfonamide (pH not specified in the publication, temperature not specified in the publication)
Names used: LL-diaminopimelate aminotransferase